Signalling pathway proposed for the relaxant agents VIP, isoprenaline, forskolin, SIN-1, SNP and ANF in isolated smooth muscle cells of the guinea-pig gastric fundus
Investigation of the interaction between nitric oxide and vasoactive intestinal polypeptide in the guinea-pig gastric fundus. J M C Dick, et al. Br J Pharmacol. 2000 Feb;129(4):751-763. PMC1571883, Figure 7

Signalling pathway proposed for the relaxant agents VIP, isoprenaline, forskolin, SIN-1, SNP and ANF in isolated smooth muscle cells of the guinea-pig gastric fundus. The interrupted line shows an alternative possibility whereby cyclic AMP is able to act on protein kinase G, that activates iNOS through a positive feedback loop.
